Receptor: Wnt9a
Organism: Mus musculus
Protein name: Protein Wnt-9a

Ligands in cell-cell communication lists:
1. A0A0R4J001: listed by OmniPath ligrecextra; inhibition
2. B1ASC1: listed by OmniPath ligrecextra; stimulation
3. Cer1 (Cerberus): listed by OmniPath ligrecextra; inhibition
4. Dkk1 (Dickkopf-related protein 1): listed by OmniPath ligrecextra; inhibition; PMID 11448771, 17804805, 22807036
5. Dkk2 (Dickkopf-related protein 2): listed by OmniPath ligrecextra; inhibition
6. Dkk4 (Dickkopf-related protein 4): listed by OmniPath ligrecextra; inhibition
7. Draxin (Draxin): listed by OmniPath ligrecextra; inhibition
8. Frzb (Secreted frizzled-related protein 3): listed by OmniPath ligrecextra; inhibition
9. Igfbp4 (Insulin-like growth factor-binding protein 4): listed by OmniPath ligrecextra; inhibition
10. Notum (Palmitoleoyl-protein carboxylesterase NOTUM): listed by OmniPath ligrecextra; inhibition
11. Porcn (Protein-serine O-palmitoleoyltransferase porcupine): listed by OmniPath ligrecextra; stimulation
12. Rspo2 (R-spondin-2): listed by OmniPath ligrecextra; stimulation
13. Rspo3 (R-spondin-3): listed by OmniPath ligrecextra; stimulation
14. Rspo4 (R-spondin-4): listed by OmniPath ligrecextra; stimulation
15. Serpinf1 (Pigment epithelium-derived factor): listed by OmniPath ligrecextra; inhibition
16. Sfrp1 (Secreted frizzled-related protein 1): listed by OmniPath ligrecextra; inhibition
17. Sfrp2 (Secreted frizzled-related protein 2): listed by OmniPath ligrecextra; inhibition
18. Sfrp4 (Secreted frizzled-related sequence protein 4): listed by OmniPath ligrecextra; inhibition
19. Sost (Sclerostin): listed by OmniPath ligrecextra; inhibition
20. Sostdc1 (Sclerostin domain-containing protein 1): listed by OmniPath ligrecextra; inhibition
21. Wif1 (Wnt inhibitory factor 1): listed by OmniPath ligrecextra; inhibition; PMID 19755491